Organism: Homo sapiens
Source: miRTarBase
Content: experimentally tested microRNA to target interactions; genes are those of the organism named

Weak evidence from HITS-CLIP, PMID 19536157 (9):
- PMPCA (peptidase, mitochondrial processing subunit alpha)
- SENP1 (SUMO specific peptidase 1)
- GRAP2 (GRB2 related adaptor protein 2)
- PGD (phosphogluconate dehydrogenase)
- EPGN (epithelial mitogen)
- YWHAZ (tyrosine 3-monooxygenase/tryptophan 5-monooxygenase activation protein zeta)
- MTMR7 (myotubularin related protein 7)
- ZNF555 (zinc finger protein 555)
- IREB2 (iron responsive element binding protein 2)

Weak evidence from HITS-CLIP, PMID 21572407 (1):
- SMIM19 (small integral membrane protein 19)

Weak evidence from HITS-CLIP, PMID 22927820 (4):
SYT15, TFDP2, SPRED1, EIF2AK2

Weak evidence from HITS-CLIP, PMID 23313552 (126):
ACOT2, ADAT1, ALDH1B1, ALG10B, ANKRD40, AP1S3, APAF1, BCL2L15, BPNT1, C11orf58, C1orf174, C3, C5AR2, C6orf141, CACNG8, CAMLG, CBFA2T3, CCDC120, CDC73, CLCC1, CPE, CPT1A, CRIPT, CSNK2A1, CTSS,
CYB561, CYCS, DARS2, DHODH, DTD2, DTWD2, EIF3L, ELP3, ENPP1, ERCC1, ERN1, EVC, FTO, FYTTD1, GABPB1, GEMIN4, GGA2, GLUL, GNL3L, GNS, GPRC5A, GSTCD, GXYLT2, IHO1, INMT,
KIAA1328, LHX4, LPP, LRTOMT, LUZP2, MAPKAPK5, MED16, MICOS10, MMP17, MRPS30, MSANTD4, MSL2, MTFMT, MTHFD1, MXRA7, MYH9, NDUFS5, NEK4, NEK9, NNMT, NOTO, OTUD3, PACS2, PAPOLG, PARP2,
PDXK, PER2, PLCXD1, PLEKHG2, PNO1, PNPO, POLR1E, POPDC1, PSMC4, QDPR, RGS9BP, RNASEH2B, RNF115, RNF24, RPP38-DT, RPS27A, SCARF1, SCNM1, SHOC2, SIKE1, SINHCAF, SIRAL2, SLC10A6, SLC25A32, SLC25A34,
SLC36A2, SLC60A1, SLX4IP, SOAT1, SPAST, SPINDOC, STEEP1, TCTN2, TERF2, TMED4, TPM3, TSPYL1, WDR73, WSB1, ZBTB8B, ZFP64, ZNF264, ZNF329, ZNF460, ZNF486, ZNF562, ZNF566, ZNF652, ZNF99, ZSWIM1,
ZSWIM7

Weak evidence from HITS-CLIP, PMID 23706177 (12):
- ABCA2 (ATP binding cassette subfamily A member 2)
- AGXT2 (alanine--glyoxylate aminotransferase 2)
- C1orf210 (chromosome 1 open reading frame 210)
- CASP8 (caspase 8)
- PGPEP1 (pyroglutamyl-peptidase I)
- PPP1R15B (protein phosphatase 1 regulatory subunit 15B)
- PSD4 (pleckstrin and Sec7 domain containing 4)
- RFC2 (replication factor C subunit 2)
- SLC15A1 (solute carrier family 15 member 1)
- SNRPD1 (small nuclear ribonucleoprotein D1 polypeptide)
- ZNF584 (zinc finger protein 584)
- ZNF638 (zinc finger protein 638)

Weak evidence from HITS-CLIP, PMID 23824327 (115):
ZNF749, UGGT1, UBE2N, MPPE1, ZNF583, RPH3AL, WEE1, ARSK, ZNF207, PGAM5, RBM12B, AGBL5, TMEM65, LIPC, FOSL2, ABHD17B, CCDC68, TMEM170A, FBXW2, BROX, POLR1G, NDRG3, CLPB, LRRC47, MANSC1,
POLR3K, CENPN, BLOC1S3, RCBTB1, UTP15, PPEF2, RABAC1, PRRG4, EXOSC6, THAP1, IPCEF1, CCDC77, CARD6, SLC29A4, HAUS5, SYNJ2BP, CASP16P, GRSF1, ZNF681, HUS1, NDST3, RBMS2, DCTN6, CRKL, AQP6,
PDCL3, ZNF581, STK40, TRAPPC2, NUP85, PDPN, RPL28, SMAD9, ZNF665, LINC00598, LILRA2, OLFML2A, FUT2, ENTPD5, EVC2, GLRX2, LZIC, MUC20, LY6G5B, FCHSD1, SNX27, ZNF770, PATJ, SLC30A6, NRXN3,
TRAF1, SMIM17, SLC25A17, PLCE1, CYP20A1, IRGQ, FZD4, MRPS16, ZC3H8, SLC24A4, OGFRL1, UBXN2B, PCDHA6, ZNF556, TMEM59, CDK19, ZNF43, ACOX1, ANP32E, PREX2, MPHOSPH8, MRPL49, CDKAL1, ZNF783, MAK,
ZNF451, TNPO3, CRISPLD2, STX7, ZNF891, MICA, MIDEAS, ZNF500, ARSA, SLC16A4, NOM1, KLHL23, MBL2, SFR1, GPR75

Weak evidence from HITS-CLIP, PMID 24906430 (2):
NOP14, TMED5

Weak evidence from HITS-CLIP, PMID 27418678 (7):
- CASTOR2 (cytosolic arginine sensor for mTORC1 subunit 2)
- CERS4 (ceramide synthase 4)
- KCNJ5 (potassium inwardly rectifying channel subfamily J member 5)
- KNSTRN (kinetochore localized astrin (SPAG5) binding protein)
- NRIP3 (nuclear receptor interacting protein 3)
- SLC25A53 (solute carrier family 25 member 53)
- STK4 (serine/threonine kinase 4)

Weak evidence from PAR-CLIP, PMID 20371350 (10):
CTTN, ZNF354B, KANSL1, LSM3, ZBTB7A, CBX6, RAB8A, MRPL12, CMTM4, VPS8

Weak evidence from PAR-CLIP, PMID 21572407 (15):
- SLC2A5 (solute carrier family 2 member 5)
- ENPP5 (ectonucleotide pyrophosphatase/phosphodiesterase family member 5)
- ORC4 (origin recognition complex subunit 4)
- MRI1 (methylthioribose-1-phosphate isomerase 1)
- SPATA18 (spermatogenesis associated 18)
- MRE11 (MRE11 double strand break repair nuclease)
- CBY3 (chibby family member 3)
- HOXB3 (homeobox B3)
- HDDC2 (HD domain containing 2)
- SUN2 (Sad1 and UNC84 domain containing 2)
- ERO1A (endoplasmic reticulum oxidoreductase 1 alpha)
- RBM38 (RNA binding motif protein 38)
- PPM1L (protein phosphatase, Mg2+/Mn2+ dependent 1L)
- SELENOH (selenoprotein H)
- LUC7L (LUC7 like)

Weak evidence from PAR-CLIP, PMID 22012620 (8):
DSTYK, ETNK1, GRAMD4, PHB2, PLEKHA6, SEPTIN2, UMPS, ZBTB49

Weak evidence from PAR-CLIP, PMID 22100165 (7):
ACAP2, B4GALT7, GJB1, MXI1, PYGO1, SUSD5, UBE2D3

Weak evidence from PAR-CLIP, PMID 23446348 (24):
FAM168A, MCM8, TIAL1, SERTAD3, CENPQ, SLC35F1, GTF3C6, PRIM1, SLC25A45, VPS26C, ARHGDIA, SYTL3, SRGAP1, AGAP9, PTBP2, ZNF141, TBC1D13, SPPL2A, CHST6, MRM3, STMN1, CBS, PSD3, CDC14B

Weak evidence from PAR-CLIP, PMID 23592263 (152):
ASB6, CCDC125, NLRP6, PSMD11, PACSIN1, ZNRF3, TRMT9B, ALG9, AGO3, VCP, ZNF669, GNAS, TASOR, TRAF5, ZNF317, SPN, HRNR, HSP90B1, ZNF639, DDX52, LRTM2, SLC19A3, MYBL1, BTRC, TMED10,
HSD11B1L, PSMF1, BACC1, TXLNA, GABRR2, HDGF, CCDC117, ZNF844, POFUT2, ZNF788P, GON7, ZNF69, STK17B, ZNF585B, PARD6B, BCR, ZNF324B, TRIB3, CYP8B1, ARHGAP1, MTHFD2, SHCBP1, TBC1D19, FEM1A, NF2,
PIM2, BPTF, RSKR, CCL16, LIX1L, GDE1, MPLKIP, GNG3, ALOX15, PLLP, LONRF1, PTGES3L, MAPK1, BAMBI, SDE2, TXNDC16, TBX20, FAM3C, UBE2S, CEP97, DDX39B, ZNF610, APOBEC3F, ZNF33A, ATP6V0A2,
CA6, MRRF, RPRM, LAX1, GTPBP10, ZFP69B, ASB16, SREBF2, FNDC3B, PLEKHM2, ZNF490, ATP13A4, IAH1, SVOP, SLC35F6, RAP2B, ZNF101, BTD, SNAP23, UNK, ARID1A, ZNF589, VPS4A, RECK, RRM2,
TMEM184C, RHD, VPS33A, SGPL1, HERPUD1, SLC27A1, MTDH, ZC3H6, DLGAP4, MTMR10, PITPNM3, IL17RB, TRPM7, B3GALNT2, TOR1AIP2, BKGD, HEYL, MLH1, HECTD3, TBL1XR1, ARL14EP, ARL5B, DNALI1, SERP1, NFIC,
HASPIN, SFMBT2, FADS1, SSBP2, KLF13, POFUT1, NPY4R, RUBCN, NID1, TANGO2, TIPIN, ZMYM1, ARHGAP39, RAB36, RPL22L1, HAVCR1, SNX22, RAB15, CD4, VPS35, AHCYL2, ACSF2, ZNF444, PANK2, TMEM239,
C10orf71, PCDHB11

Weak evidence from PAR-CLIP, PMID 24398324 (4):
- BTG2 (BTG anti-proliferation factor 2)
- PISD (phosphatidylserine decarboxylase)
- SMAD7 (SMAD family member 7)
- SNTN (sentan, cilia apical structure protein)

Weak evidence from PAR-CLIP, PMID 26701625 (32):
ARHGAP35, PLCD3, PTPA, NANP, H2AC11, EIF1AD, SRF, BBS5, SNAPC3, WSB2, SPEN, FBXL18, HOOK3, DR1, KCNH2, MPP2, PPP1R1C, MLF2, KIAA0513, PLEC, TIFA, MROH1, PIGW, DUSP4, DLG5,
GNB1, CLEC17A, REXO1, CDK16, PLEKHM1, ATP6V0E1, FOSL1

Weak evidence from PAR-CLIP, PMID 27292025 (124):
RRP15, TGS1, ZNF805, GPR37L1, ZNF107, WFDC8, PHLPP2, ZBTB8A, GINM1, KRTAP9-6, SRSF7, S1PR2, FDXACB1, ASPA, DYNC1LI2, CTH, TMEM9, ZNF440, ZNF764, OCLN, PPFIBP1, RASSF9, IRAK2, NUCB1, ZNF878,
RNF11, HMX3, UTP11, TMEM154, ZNF674, GNE, TPGS1, NPFFR1, POU2F3, DSN1, CD180, CRPPA, TNFSF15, CCPG1, GPR63, F2, MCM9, ULBP3, TCF23, SLC41A2, RPL24, VCAM1, QSOX1, NANOG, CGNL1,
ATM, ZNF549, EXOSC2, CPM, PIK3CD, ZNF124, HSD17B13, TMEM41B, RMDN1, TEDDM1, FLCN, GJC1, USP6NL, PDE7A, NT5DC3, TBCCD1, KBTBD12, POLR1A, PPIL4, COLGALT1, YES1, LPXN, PROSER2, MISO1, C1GALT1C1,
RFLNB, RASSF2, CNBP, MYOM2, ZNF780B, HOMEZ, ZCCHC4, SCD5, CYP51A1, NUDT7, TRAPPC2B, IMP4, SHMT1, TBC1D15, MTPAP, TMEM169, BCKDK, TTL, GMPPB, PRECSIT, ZNF713, SGTB, ZNF394, KCTD21, MELK,
ABCB7, RDH13, TTC22, SP140L, KIF3A, NCKIPSD, WNT8B, ARMH3, ZNF747, ZSCAN22, ZNF699, CD209, MDC1, NDUFA7, HAUS3, BRIP1, GGCX, CHMP1B, HEXA, QTRT2, USP9X, SMU1, SUSD1, TCEA3

microRNA: hsa-miR-4768-3p
